# protein CWH43
KEGG ortholog K27881
Symbol: CWH43

Pathways
Glycosylphosphatidylinositol (GPI)-anchor biosynthesis (map00563)
Metabolic pathways (map01100)

Genes in model organisms
Saccharomyces cerevisiae (budding yeast): CWH43
